Type: protein
Organism: Homo sapiens

Targets:
- [this protein] up-regulates the activity of NFYA by binding. PMID 15496512
- [this protein] up-regulates the activity of NFYB by binding. PMID 15496512
- [this protein] up-regulates the activity of NFYC by binding. PMID 15496512
- [this protein] destabilizes PML by polyubiquitination. PMID 23530056
- [this protein] destabilizes SP1 by polyubiquitination. PMID 21983342
- [this protein] destabilizes SUMO2 by polyubiquitination. PMID 18408734
- [this protein] up-regulates the activity of KDM5C by sumoylation. PMID 33859667
- [this protein] destabilizes KDM5B by sumoylation. PMID 33859667
- [this protein] down-regulates the quantity of SP1 by ubiquitination. PMID 21983342

Regulator: RNF4
Identifier: P78317
Protein name: E3 ubiquitin-protein ligase RNF4